Organism: Clostridium difficile 630
Source: RegPrecise 3
Regulator type: RNA regulatory element
Size: 1 genes in 1 operons
Method: comparative genomics reconstruction; positions are relative to the first gene's start codon

Regulated operons:
Operon rplS
  Element: GGGCGTTCCTCTGTT... at -65 (score 22.2)
  rplS (CD1257): LSU ribosomal protein L19p

Regulon: L19_leader regulon
Biological process: Ribosome biogenesis
Regulator family: RF00556
Regulog: L19_leader - Clostridiaceae
